Reaction: ATP + Coenzyme A + 3-Oxo-2-(2'-pentenyl)-cyclopentane-1-hexanoic acid <-> Diphosphate + AMP + 3-Oxo-2-(2'-pentenyl)-cyclopentane-1-hexanoyl-CoA (SABIO-RK)

Arabidopsis thaliana: Acid--thiol ligases (EC 6.2.1), 4CLL4 (P0C5B6). Source: Jasmonates meet fatty acids: functional analysis of a new acyl-coenzyme A synthetase family from Arabidopsis thaliana (PMID 18267944).
  3-Oxo-2-(2'-pentenyl)-cyclopentane-1-hexanoic acid + Coenzyme A + ATP => Diphosphate + AMP + 3-Oxo-2-(2'-pentenyl)-cyclopentane-1-hexanoyl-CoA; rate law Michaelis-Menten; recombinant; pH 7.5; concentration(unknown compound) 0.002 to 0.008 mg/ml, concentration(ATP) 0.005 M, kcat 1.94 ± 0.23 s^-1, concentration(Coenzyme A) 0.0005 M, kcat/Km(3-Oxo-2-(2'-pentenyl)-cyclopentane-1-hexanoic acid) 1.15e+04 M^-1 s^-1, Km(3-Oxo-2-(2'-pentenyl)-cyclopentane-1-hexanoic acid) 0.000169 ± 2.9e-05 M, concentration(3-Oxo-2-(2'-pentenyl)-cyclopentane-1-hexanoic acid) 4e-06 to 0.0016 M
Arabidopsis thaliana: Acid--thiol ligases (EC 6.2.1), 4CLL5 (Q84P21). Source: Jasmonates meet fatty acids: functional analysis of a new acyl-coenzyme A synthetase family from Arabidopsis thaliana (PMID 18267944).
  ATP + Coenzyme A + 3-Oxo-2-(2'-pentenyl)-cyclopentane-1-hexanoic acid => 3-Oxo-2-(2'-pentenyl)-cyclopentane-1-hexanoyl-CoA + Diphosphate + AMP; rate law Michaelis-Menten; recombinant; pH 7.5; concentration(ATP) 0.005 M, concentration(Coenzyme A) 0.0005 M, concentration(3-Oxo-2-(2'-pentenyl)-cyclopentane-1-hexanoic acid) 4e-06 to 0.0016 M, kcat/Km(3-Oxo-2-(2'-pentenyl)-cyclopentane-1-hexanoic acid) 1.52e+04 M^-1 s^-1, Km(3-Oxo-2-(2'-pentenyl)-cyclopentane-1-hexanoic acid) 9.4e-05 ± 3.8e-05 M, concentration(unknown compound) 0.002 to 0.008 mg/ml, kcat 1.49 ± 0.3 s^-1
Arabidopsis thaliana: Acid--thiol ligases (EC 6.2.1), 4CLL7 (Q9M0X9). Source: A new type of peroxisomal acyl-coenzyme A synthetase from Arabidopsis thaliana has the catalytic capacity to activate biosynthetic precursors of jasmonic acid (PMID 15677481).
  ATP + Coenzyme A + 3-Oxo-2-(2'-pentenyl)-cyclopentane-1-hexanoic acid => Diphosphate + 3-Oxo-2-(2'-pentenyl)-cyclopentane-1-hexanoyl-CoA + AMP; tissue leaf; rate law Michaelis-Menten; recombinant; pH 7.5; concentration(3-Oxo-2-(2'-pentenyl)-cyclopentane-1-hexanoic acid) 4e-06 to 0.0016 M, concentration(ATP) 0.005 M, Km(3-Oxo-2-(2'-pentenyl)-cyclopentane-1-hexanoic acid) 0.000187 ± 3.3e-05 M, kcat/Km(3-Oxo-2-(2'-pentenyl)-cyclopentane-1-hexanoic acid) 2190 M^-1 s^-1, kcat 0.41 ± 0.06 s^-1, concentration(unknown compound) 0.002 to 0.008 mg/ml, concentration(Coenzyme A) 0.0005 M
Arabidopsis thaliana: Acid--thiol ligases (EC 6.2.1), 4CLL7 (Q9M0X9). Source: Jasmonates meet fatty acids: functional analysis of a new acyl-coenzyme A synthetase family from Arabidopsis thaliana (PMID 18267944).
  ATP + 3-Oxo-2-(2'-pentenyl)-cyclopentane-1-hexanoic acid + Coenzyme A => 3-Oxo-2-(2'-pentenyl)-cyclopentane-1-hexanoyl-CoA + AMP + Diphosphate; rate law Michaelis-Menten; recombinant; pH 7.5; concentration(Coenzyme A) 0.0005 M, concentration(3-Oxo-2-(2'-pentenyl)-cyclopentane-1-hexanoic acid) 4e-06 to 0.0016 M, kcat/Km(3-Oxo-2-(2'-pentenyl)-cyclopentane-1-hexanoic acid) 2200 M^-1 s^-1, kcat 0.41 ± 0.06 s^-1, Km(3-Oxo-2-(2'-pentenyl)-cyclopentane-1-hexanoic acid) 0.000187 ± 3.3e-05 M, concentration(unknown compound) 0.002 to 0.008 mg/ml, concentration(ATP) 0.005 M